Text mining of the figure suggests these Homo sapiens genes: AIMP2, MAPK1, MAPK3, MAPK11, MAPK12, MAPK13, MAPK14, MAPK8, MAPK9, MAPK10, AKT1, AKT2, AKT3, EPHB2, CRK, GRAP2, AHSA1, POLDIP2, CREB1, CREB3, CREB5, CREB3L1, CREB3L2, CREB3L3, CREB3L4, CREM, ATF1, ATF2, NFKB1, COX15, HAS1, AQP3

Caption: Schematic illustration of the signaling pathways underlying the skin moisturizing effect of sesamol. Sesamol enhances hyaluronic synthesis in HaCaT keratinocytes by inducing AQP3 and HAS2 expression via the MAPK
Paper: Sesamol regulates AQP3 and HAS2 via MAPK signaling for skin barrier protection an in vitro and molecular docking study. Qiwen Zheng, et al. Sci Rep. 2025;15(NA). PMC12753743, F9
Pathway figure: The signaling pathways underlying the skin moisturizing effect of sesamol
